MNXR172230: protein O-GlcNAc transferase

Reaction: Peptide-3-O-(N-acetyl-D-glucosaminyl)-L-serine (MNXM1099709) + UDP (MNXM1102128) = Peptide-L-serine (MNXM1099710) + UDP-N-acetyl-alpha-D-glucosamine (MNXM1104529)
Not balanced or not checked.
EC numbers: 2.4.1.255 (protein O-GlcNAc transferase)

The same reaction in each source database:
- SABIO-RK 14343: UDP-N-acetyl-D-glucosamine + Peptide-L-serine = UDP + Peptide-3-O-(N-acetyl-D-glucosaminyl)-L-serine
